Pathway: protein lipoylation via endogenous pathway
Organism: Shigella dysenteriae serotype 1 (strain Sd197)

Class: Protein modification

Sub-pathway: protein N(6)-(lipoyl)lysine from octanoyl-[acyl-carrier-protein]
Step 1 of 2: Octanoyltransferase, gene lipB (SDY_0552), UniProt Q32IV0, EC 2.3.1.181
  octanoyl-[ACP] + L-lysyl-[protein] = N(6)-octanoyl-L-lysyl-[protein] + holo-[ACP] + H(+) [RHEA:17665]
  Location: Cytoplasm
  Function: Catalyzes the transfer of endogenously produced octanoic acid from octanoyl-acyl-carrier-protein onto the lipoyl domains of lipoate-dependent enzymes. Lipoyl-ACP can also act as a substrate although octanoyl-ACP is likely to be the physiological substrate.
  Evidence for the pathway: by sequence model
Step 2 of 2: Lipoyl synthase, gene lipA (SDY_0550), UniProt Q32IV2, EC 2.8.1.8
  [[Fe-S] cluster scaffold protein carrying a second [4Fe-4S](2+) cluster] + N(6)-octanoyl-L-lysyl-[protein] + 2 oxidized [2Fe-2S]-[ferredoxin] + 2 S-adenosyl-L-methionine + 4 H(+) = [[Fe-S] cluster scaffold protein] + N(6)-[(R)-dihydrolipoyl]-L-lysyl-[protein] + 4 Fe(3+) + 2 hydrogen sulfide + 2 5'-deoxyadenosine + 2 L-methionine + 2 reduced [2Fe-2S]-[ferredoxin] [RHEA:16585]
  Cofactors: [4Fe-4S] cluster
  Location: Cytoplasm
  Function: Catalyzes the radical-mediated insertion of two sulfur atoms into the C-6 and C-8 positions of the octanoyl moiety bound to the lipoyl domains of lipoate-dependent enzymes, thereby converting the octanoylated domains into lipoylated derivatives.
  Evidence for the pathway: by sequence model
